ANAPC1 (anaphase promoting complex subunit 1)
Signalling relations curated in SPIKE. Organism: Homo sapiens.

Member of: APC/C (complex)
Interacts with: MED19 (Y2H) [PMID 17145710]